epsilon-viniferin
Bos taurus, Comparative Toxicogenomics Database, MeSH C091891

Epsilon-viniferin results in decreased activity of protein:
- ARG1 (PMID 28837342)
